Curated chemical-gene interactions, Comparative Toxicogenomics Database
Organism: organism not stated

The compound results in decreased activity of protein:
- AGT (PMID 7352670)

Effects on cell and tissue processes:
- the compound inhibits the reaction [AGT protein results in increased apoptotic process], in Lung, Cell Line, Tumor (PMID 10330045)
- the compound inhibits the reaction [AGT protein results in increased apoptotic process], in Alveolar Epithelial Cells, Cells, Cultured (PMID 10330045)
- the compound inhibits the reaction [FAS protein results in increased apoptotic process], in Pulmonary Alveoli, Epithelial Cells, Cells, Cultured (PMID 11504689)
- the compound inhibits the reaction [TNF protein results in increased apoptotic process], in Pulmonary Alveoli, Epithelial Cells, Cells, Cultured (PMID 11504689)
- the compound results in decreased regulation of blood pressure, in Cardiovascular System (PMID 9001823)

Compound: Saralasin (MeSH D012504)
